PIK3CA cellular signaling pathway
New frontiers in our understanding of Lymphatic malformations of the head and neck (Natural History, basic research). Jonathan A. Perkins. Otolaryngol Clin North Am. ;51(1):147-158. PMC5726598, F8

Schematic representation of PIK3CA cellular signaling pathway. Note, one of the principle functions of the mTOR enzyme is T-cell differentiation or programming.

Text mining of the figure suggests these Homo sapiens genes: EGFR, PTEN, TSC2, TSC1, MTOR
